Regulon: T-box(Ile) regulon
Species: Clostridium scindens ATCC 35704
Database: RegPrecise 3
Biological process: Amino acid metabolism
Effector: Ile-tRNA
Regulator family: RF00230
Regulog: T-box(Ile) - Clostridiaceae
Regulator type: RNA regulatory element
Size: 1 genes in 1 operons
Method: comparative genomics reconstruction; positions are relative to the first gene's start codon

Regulated operons:
Operon ileS
  Element: GAAAGATGTTGACGA... at -281 (score 55.9)
  ileS (CLOSCI_02632): Isoleucyl-tRNA synthetase (EC 6.1.1.5)
